Caption: C. trachomatis alters key host cell signaling pathways to regulate cell death pathways and facilitate intracellular reproduction via the m6A methyltransferase METTL14. Chlamydia infection alters the expression levels of m6A methyltransferase METTL14, the distribution of m6A methylation motifs, and the m6A modifications on specific cellular mRNAs. METTL14, a key m6A writer enzyme, regulates C. trachomatis intracellular reproduction. In C. trachomatis-infected cells, the m6A methyltransferase METTL14 plays a crucial role in inhibiting apoptosis and promoting the intracellular reproduction of C. trachomatis by activating the MAPK and PI3K/AKT signaling pathways. Some elements in this figure were adapted from the SMART database (https://smart.servier.com)
Paper: METTL14-Mediated Inhibition of Apoptosis via the MAPK and PI3K/AKT Pathways Promotes Chlamydia trachomatis Reproduction. Wenbo Lei, et al. Microorganisms. 2026 May;14(5). PMC13209918, F6
Pathway figure: METTL14-Mediated Inhibition of Apoptosis via the MAPK and PI3K/AKT Pathways Promotes Chlamydia trachomatis Reproduction
